iECDH1ME8569_1439: Transport, Outer Membrane Porin (part 2 of 2)
Organism: Escherichia coli DH1
289 reactions and 11 genes.
The model file names no subsystems; reactions are grouped by the subsystem or pathway that their identifiers have in BiGG, VMH, KEGG or MetaCyc, so a group may be only a fragment of its pathway.

145. GTP transport via diffusion (extracellular to periplasm) (GTPtex)
   GTP [extracellular space] <=> GTP [periplasm]
   Genes: phoE or ompF or ompN or ompC
   MetaNetX MNXR100462

146. Mercury (Hg+2) transport via diffusion (extracellular to periplasm) (HG2tex)
   Mercury charged 2 [extracellular space] <=> Mercury charged 2 [periplasm]
   Genes: phoE or ompF or ompN or ompC
   Rhea 32815, 32817; MetaNetX MNXR100625

147. Hydrogen peroxide transport via diffusion (external) (H2O2tex)
   Hydrogen peroxide [extracellular space] <=> Hydrogen peroxide [periplasm]
   Genes: phoE or ompF or ompN or ompC
   MetaNetX MNXR98640

148. H2O transport via diffusion (extracellular to periplasm) (H2Otex)
   H2O [extracellular space] <=> H2O [periplasm]
   Genes: ompA or ompL or ompC or phoE or ompG or ompN or ompF (can also be spontaneous)
   Rhea 29668, 29669; MetaNetX MNXR98641

149. L-histidine transport via diffusion (extracellular to periplasm) (HIStex)
   L-Histidine [extracellular space] <=> L-Histidine [periplasm]
   Genes: phoE or ompF or ompN or ompC
   MetaNetX MNXR100649

150. 3-(3-hydroxyphenyl)propionate transport via diffusion (extracellular to periplasm) (HPPPNtex)
   3-(3-hydroxy-phenyl)propionate [extracellular space] <=> 3-(3-hydroxy-phenyl)propionate [periplasm]
   Genes: ompF or ompN or ompC or phoE
   MetaNetX MNXR100697

151. L-homoserine transport via diffusion (extracellular to periplasm) (HOMtex)
   L-Homoserine [extracellular space] <=> L-Homoserine [periplasm]
   Genes: phoE or ompF or ompN or ompC
   MetaNetX MNXR100678

152. L-isoleucine transport via diffusion (extracellular to periplasm) (ILEtex)
   L-Isoleucine [extracellular space] <=> L-Isoleucine [periplasm]
   Genes: phoE or ompF or ompN or ompC
   MetaNetX MNXR100824

153. Hexanoate transport via diffusion (extracellular to periplasm) (HXAtex)
   Hexanoate (n-C6:0) [extracellular space] <=> Hexanoate (n-C6:0) [periplasm]
   Genes: ompC or phoE or ompF or ompN
   MetaNetX MNXR100750

154. IMP transport via diffusion (extracellular to periplasm) (IMPtex)
   IMP [extracellular space] <=> IMP [periplasm]
   Genes: phoE or ompF or ompN or ompC
   MetaNetX MNXR100831

155. Indole transport via diffusion (extracellular to periplasm) (INDOLEtex)
   Indole [extracellular space] <=> Indole [periplasm]
   Genes: phoE or ompF or ompN or ompC
   MetaNetX MNXR100836

156. Inositol transport via diffusion (extracellular to periplasm) (INSTtex)
   Myo-Inositol [extracellular space] <=> Myo-Inositol [periplasm]
   Genes: phoE or ompF or ompN or ompC
   Rhea 32867, 32869; MetaNetX MNXR100848

157. Hypoxanthine transport via diffusion (extracellular to periplasm) (HYXNtex)
   Hypoxanthine [extracellular space] <=> Hypoxanthine [periplasm]
   Genes: phoE or ompF or ompN or ompC
   MetaNetX MNXR100749

158. Proton transport via diffusion (extracellular to periplasm) (Htex)
   H+ [extracellular space] <=> H+ [periplasm]
   Genes: ompF or ompN or ompC or phoE
   Rhea 34980, 34981; MetaNetX MNXR100765

159. Isethionate transport via diffusion (extracellular to periplasm) (ISETACtex)
   Isethionic acid [extracellular space] <=> Isethionic acid [periplasm]
   Genes: phoE or ompF or ompN or ompC
   MetaNetX MNXR100881

160. Iron (III) transport via diffusion (extracellular to periplasm) (FE3tex)
   Iron (Fe3+) [extracellular space] <=> Iron (Fe3+) [periplasm]
   Genes: phoE or ompF or ompN or ompC
   Rhea 34973, 34972; MetaNetX MNXR99522

161. L-idonate transport via diffusion (extracellular to periplasm) (IDONtex)
   L-Idonate [extracellular space] <=> L-Idonate [periplasm]
   Genes: phoE or ompF or ompN or ompC
   MetaNetX MNXR100804

162. Potassium transport via diffusion (extracellular to periplasm) (Ktex)
   Potassium [extracellular space] <=> Potassium [periplasm]
   Genes: phoE or ompF or ompN or ompC
   Rhea 29463, 29464; MetaNetX MNXR100950

163. L-lactate transport via diffusion (extracellular to periplasm) (L_LACtex)
   L-Lactate [extracellular space] <=> L-Lactate [periplasm]
   Genes: ompF or ompN or ompC or phoE
   Rhea 34989, 34988; MetaNetX MNXR100999

164. L-alanyl-D-glutamate transport via diffusion (extracellular to periplasm) (LALADGLUtex)
   L-alanine-D-glutamate [extracellular space] <=> L-alanine-D-glutamate [periplasm]
   Genes: ompC or ompN or phoE or ompF
   Rhea 35127, 35128; MetaNetX MNXR101003

165. L-alanyl-L-glutamate transport via diffusion (extracellular to periplasm) (LALALGLUtex)
   L-alanine-L-glutamate [extracellular space] <=> L-alanine-L-glutamate [periplasm]
   Genes: ompC or ompN or phoE or ompF
   Rhea 35136, 35137; MetaNetX MNXR101005

166. Lactose transport via diffusion (extracellular to periplasm) (LCTStex)
   Lactose [extracellular space] <=> Lactose [periplasm]
   Genes: phoE or ompF or ompN or ompC
   MetaNetX MNXR101027

167. L-leucine transport via diffusion (extracellular to periplasm) (LEUtex)
   L-Leucine [extracellular space] <=> L-Leucine [periplasm]
   Genes: phoE or ompF or ompN or ompC
   MetaNetX MNXR101057

168. Lipoate transport via diffusion (extracellular to periplasm) (LIPOtex)
   Lipoate [extracellular space] <=> Lipoate [periplasm]
   Genes: ompN or ompC or ompF or phoE
   Rhea 29755, 29758; MetaNetX MNXR101092

169. D-Malate transport via diffusion (extracellular to periplasm) (MALDtex)
   D-Malate [extracellular space] <=> D-Malate [periplasm]
   Genes: ompC or ompN or phoE or ompF
   MetaNetX MNXR101341

170. L-lysine transport via diffusion (extracellular to periplasm) (LYStex)
   L-Lysine [extracellular space] <=> L-Lysine [periplasm]
   Genes: phoE or ompF or ompN or ompC
   MetaNetX MNXR101269

171. L-Lyxose transport via diffusion (extracellular to periplasm) (LYXtex)
   L-Lyxose [extracellular space] <=> L-Lyxose [periplasm]
   Genes: phoE or ompF or ompN or ompC
   MetaNetX MNXR101272

172. Malate transport via diffusion (extracellular to periplasm) (MALtex)
   L-Malate [extracellular space] <=> L-Malate [periplasm]
   Genes: phoE or ompF or ompN or ompC
   MetaNetX MNXR101367

173. Mannose 6-phosphate transport via diffusion (extracellular to periplasm) (MAN6Ptex)
   D-Mannose 6-phosphate [extracellular space] <=> D-Mannose 6-phosphate [periplasm]
   Genes: phoE or ompF or ompN or ompC
   MetaNetX MNXR101385

174. 2-O-alpha-mannosyl-D-glycerate transport via diffusion (extracellular to periplasm) (MANGLYCtex)
   2(alpha-D-Mannosyl)-D-glycerate [extracellular space] <=> 2(alpha-D-Mannosyl)-D-glycerate [periplasm]
   Genes: phoE or ompF or ompN or ompC
   MetaNetX MNXR101395

175. D-mannose transport via diffusion (extracellular to periplasm) (MANtex)
   D-Mannose [extracellular space] <=> D-Mannose [periplasm]
   Genes: phoE or ompF or ompN or ompC
   MetaNetX MNXR101402

176. Melibiose transport via diffusion (extracellular to periplasm) (MELIBtex)
   Melibiose [extracellular space] <=> Melibiose [periplasm]
   Genes: phoE or ompF or ompN or ompC
   MetaNetX MNXR138589

177. Methanol transport via diffusion (extracellular to periplasm) (MEOHtex)
   Methanol [extracellular space] <=> Methanol [periplasm]
   Genes: ompN or ompF or ompC or phoE
   Rhea 34873, 34872; MetaNetX MNXR101464

178. D-methionine transport via diffusion (extracellular to periplasm) (METDtex)
   D-Methionine [extracellular space] <=> D-Methionine [periplasm]
   Genes: phoE or ompF or ompN or ompC
   Rhea 34913, 34912; MetaNetX MNXR101473

179. L-methionine S-oxide diffusion (extracellular) (METSOX1tex)
   L-Methionine Sulfoxide [extracellular space] <=> L-Methionine Sulfoxide [periplasm]
   Genes: phoE or ompF or ompN or ompC
   MetaNetX MNXR101483

180. Methanesulfonate transport via diffusion (extracellular to periplasm) (MSO3tex)
   Methanesulfonate [extracellular space] <=> Methanesulfonate [periplasm]
   Genes: phoE or ompF or ompN or ompC
   MetaNetX MNXR101742

181. L-methionine R-oxide diffusion (extracellular) (METSOX2tex)
   L-methionine-R-sulfoxide [extracellular space] <=> L-methionine-R-sulfoxide [periplasm]
   Genes: phoE or ompF or ompN or ompC
   MetaNetX MNXR138593

182. L-methionine transport via diffusion (extracellular to periplasm) (METtex)
   L-Methionine [extracellular space] <=> L-Methionine [periplasm]
   Genes: phoE or ompF or ompN or ompC
   MetaNetX MNXR101493

183. Magnesium (Mg+2) transport via diffusion (extracellular to periplasm) (MG2tex)
   Magnesium [extracellular space] <=> Magnesium [periplasm]
   Genes: phoE or ompF or ompN or ompC
   Rhea 29827, 29828; MetaNetX MNXR101507

184. Nitrious oxide transport via diffusion (extracellular to periplasm) (N2Otex)
   Nitrous oxide [extracellular space] <=> Nitrous oxide [periplasm]
   Genes: phoE or ompF or ompN or ompC
   MetaNetX MNXR101797

185. Nicotinic acid transport via diffusion (extracellular to periplasm) (NACtex)
   Nicotinate [extracellular space] <=> Nicotinate [periplasm]
   Genes: phoE or ompF or ompN or ompC
   MetaNetX MNXR101808

186. Minocycline transport via diffusion (extracellular to periplasm) (MINCYCtex)
   Minocycline [extracellular space] <=> Minocycline [periplasm]
   Genes: ompN or ompC or ompF or phoE
   Rhea 35168, 35167; MetaNetX MNXR101582

187. Ammonia transport via diffusion (extracellular to periplasm) (NH4tex)
   Ammonium [extracellular space] <=> Ammonium [periplasm]
   Genes: phoE or ompF or ompN or ompC
   Rhea 28749, 28748; MetaNetX MNXR101950

188. Nickel transport via diffusion (extracellular to periplasm) (NI2tex)
   Nickel [extracellular space] <=> Nickel [periplasm]
   Genes: phoE or ompF or ompN or ompC
   Rhea 29833, 29831; MetaNetX MNXR101958

189. Sodium transport via diffusion (extracellular to periplasm) (NAtex)
   Sodium [extracellular space] <=> Sodium [periplasm]
   Genes: phoE or ompF or ompN or ompC
   Rhea 34963, 34966; MetaNetX MNXR101804

190. NMN transport via diffusion (extracellular to periplasm) (NMNtex)
   NMN [extracellular space] <=> NMN [periplasm]
   Genes: phoE or ompF or ompN or ompC
   Rhea 28485, 28483; MetaNetX MNXR101972

191. Nitrite transport via diffusion (extracellular to periplasm) (NO2tex)
   Nitrite [extracellular space] <=> Nitrite [periplasm]
   Genes: phoE or ompF or ompN or ompC
   Rhea 28983, 28986; MetaNetX MNXR101912

192. Nitrate transport via diffusion (extracellular to periplasm) (NO3tex)
   Nitrate [extracellular space] <=> Nitrate [periplasm]
   Genes: ompN or phoE or ompF or ompC
   Rhea 34924, 34926; MetaNetX MNXR101992

193. Nitric oxide transport via diffusion (extracellular to periplasm) (NOtex)
   Nitric oxide [extracellular space] <=> Nitric oxide [periplasm]
   Genes: phoE or ompF or ompN or ompC
   MetaNetX MNXR101998

194. Oxygen transport via diffusion (extracellular to periplasm) (O2tex)
   O2 [extracellular space] <=> O2 [periplasm]
   Genes: phoE or ompF or ompN or ompC
   MetaNetX MNXR102090

195. Octanoate transport via diffusion (extracellular to periplasm) (OCTAtex)
   Octanoate (n-C8:0) [extracellular space] <=> Octanoate (n-C8:0) [periplasm]
   Genes: phoE or ompF or ompN or ompC
   Rhea 29761, 29762; MetaNetX MNXR99126

196. Superoxide anion transport via diffusion (extracellular to periplasm) (O2Stex)
   Superoxide anion [extracellular space] <=> Superoxide anion [periplasm]
   Genes: ompN or ompC or phoE or ompF
   MetaNetX MNXR102089

197. Ornithine transport via diffusion (extracellular to periplasm) (ORNtex)
   Ornithine [extracellular space] <=> Ornithine [periplasm]
   Genes: phoE or ompF or ompN or ompC
   MetaNetX MNXR102223

198. Orotate transport via diffusion (extracellular to periplasm) (OROTtex)
   Orotate [extracellular space] <=> Orotate [periplasm]
   Genes: ompC or ompN or ompF or phoE
   MetaNetX MNXR102230

199. S-methyl-L-methionine transport via diffusion (extracellular to periplasm) (MMETtex)
   S-Methyl-L-methionine [extracellular space] <=> S-Methyl-L-methionine [periplasm]
   Genes: phoE or ompF or ompN or ompC
   MetaNetX MNXR101659

200. Phenethylacetaldehyde transport via diffusion (extracellular to periplasm) (PACALDtex)
   Phenylacetaldehyde [extracellular space] <=> Phenylacetaldehyde [periplasm]
   Genes: phoE or ompF or ompN or ompC
   MetaNetX MNXR102312

201. Phenethylamine transport via diffusion (extracellular to periplasm) (PEAMNtex)
   Phenethylamine [extracellular space] <=> Phenethylamine [periplasm]
   Genes: phoE or ompF or ompN or ompC
   Rhea 29745, 29744; MetaNetX MNXR102462

202. L-phenylalanine transport via diffusion (extracellular to periplasm) (PHEtex)
   L-Phenylalanine [extracellular space] <=> L-Phenylalanine [periplasm]
   Genes: phoE or ompF or ompN or ompC
   Rhea 27952, 27951; MetaNetX MNXR102637

203. Mannitol transport via diffusion (extracellular to periplasm) (MNLtex)
   D-Mannitol [extracellular space] <=> D-Mannitol [periplasm]
   Genes: phoE or ompF or ompN or ompC
   MetaNetX MNXR101678

204. Phosphate transport via diffusion (extracellular to periplasm) (PItex)
   Phosphate [extracellular space] <=> Phosphate [periplasm]
   Genes: phoE or ompF or ompN or ompC
   Rhea 32824, 32826; MetaNetX MNXR102871

205. Manganese (Mn+2) transport via diffusion (extracellular to periplasm) (MNtex)
   Manganese [extracellular space] <=> Manganese [periplasm]
   Genes: phoE or ompF or ompN or ompC
   Rhea 28702, 28699; MetaNetX MNXR101670

206. 3-phenylpropionate transport via diffusion (extracellular to periplasm) (PPPNtex)
   Phenylpropanoate [extracellular space] <=> Phenylpropanoate [periplasm]
   Genes: phoE or ompF or ompN or ompC
   Rhea 29748, 29750; MetaNetX MNXR103136

207. Phosphonate transport via diffusion (extracellular to periplasm) (PPTtex)
   Phosphonate [extracellular space] <=> Phosphonate [periplasm]
   Genes: phoE or ompF or ompN or ompC
   MetaNetX MNXR103151

208. Pantothenate transport via diffusion (extracellular to periplasm) (PNTOtex)
   (R)-Pantothenate [extracellular space] <=> (R)-Pantothenate [periplasm]
   Genes: phoE or ompF or ompN or ompC
   Rhea 34978, 34975; MetaNetX MNXR103051

209. Propanal transport via diffusion (extracellular to periplasm) (PPALtex)
   Propanal [extracellular space] <=> Propanal [periplasm]
   Genes: phoE or ompF or ompN or ompC
   MetaNetX MNXR103071

210. Propionate transport via diffusion (PPAtex)
   Propionate (n-C3:0) [extracellular space] <=> Propionate (n-C3:0) [periplasm]
   Genes: ompN or ompF or ompC or phoE
   MetaNetX MNXR103094

211. L-Prolinylglycine transport via diffusion (extracellular to periplasm) (PROGLYtex)
   L-Prolinylglycine [extracellular space] <=> L-Prolinylglycine [periplasm]
   Genes: phoE or ompF or ompN or ompC
   MetaNetX MNXR103191

212. L-proline transport via diffusion (extracellular to periplasm) (PROtex)
   L-Proline [extracellular space] <=> L-Proline [periplasm]
   Genes: ompN or ompC or phoE or ompF
   MetaNetX MNXR103213

213. Psicoselysine transporter via diffusion (extracellular) (PSCLYStex)
   Psicoselysine [extracellular space] <=> Psicoselysine [periplasm]
   Genes: ompC or ompN or phoE or ompF
   Rhea 28450, 28453; MetaNetX MNXR103228

214. Phospho-L-serine transport via diffusion (extracellular to periplasm) (PSERtex)
   O-Phospho-L-serine [extracellular space] <=> O-Phospho-L-serine [periplasm]
   Genes: phoE or ompF or ompN or ompC
   MetaNetX MNXR103246

215. Molybdate transport via diffusion (extracellular to periplasm) (MOBDtex)
   Molybdate [extracellular space] <=> Molybdate [periplasm]
   Genes: phoE or ompF or ompN or ompC
   Rhea 34909, 34907; MetaNetX MNXR101690

216. Ribose 5-phosphate transport via diffusion (extracellular to periplasm) (R5Ptex)
   Alpha-D-Ribose 5-phosphate [extracellular space] <=> Alpha-D-Ribose 5-phosphate [periplasm]
   Genes: phoE or ompF or ompN or ompC
   MetaNetX MNXR103411

217. Putrescine transport via diffusion (extracellular to periplasm) (PTRCtex)
   Putrescine [extracellular space] <=> Putrescine [periplasm]
   Genes: phoE or ompF or ompN or ompC
   MetaNetX MNXR103339

218. Ribose transport via diffusion (extracellular to periplasm) (RIBtex)
   D-Ribose [extracellular space] <=> D-Ribose [periplasm]
   Genes: phoE or ompF or ompN or ompC
   MetaNetX MNXR104036

219. L-rhamnose transport via diffusion (extracellular to periplasm) (RMNtex)
   L-Rhamnose [extracellular space] <=> L-Rhamnose [periplasm]
   Genes: ompC or phoE or ompF or ompN
   Rhea 34995, 34998; MetaNetX MNXR104042

220. Pyridoxamine transport via diffusion (extracellular) (PYDAMtex)
   Pyridoxamine [extracellular space] <=> Pyridoxamine [periplasm]
   Genes: ompC or ompF or ompN or phoE
   Rhea 28468, 28467; MetaNetX MNXR103358

221. Pyridoxine transport via diffusion (extracellular) (PYDXNtex)
   Pyridoxine [extracellular space] <=> Pyridoxine [periplasm]
   Genes: ompC or ompF or ompN or phoE
   Rhea 28472, 28470; MetaNetX MNXR103364

222. Pyridoxal transport via diffusion (extracellular) (PYDXtex)
   Pyridoxal [extracellular space] <=> Pyridoxal [periplasm]
   Genes: ompC or ompF or ompN or phoE
   Rhea 28462, 28465; MetaNetX MNXR103370

223. Pyruvate transport via diffusion (extracellular to periplasm) (PYRtex)
   Pyruvate [extracellular space] <=> Pyruvate [periplasm]
   Genes: phoE or ompF or ompN or ompC
   MetaNetX MNXR103384

224. Quinate transport via diffusion (extracellular to periplasm) (QUIN2tex)
   Quinate [extracellular space] <=> Quinate [periplasm]
   Genes: ompC or ompN or phoE or ompF
   Rhea 35197, 35195; MetaNetX MNXR103397

225. D-sorbitol transport via diffusion (extracellular to periplasm) (SBTtex)
   D-Sorbitol [extracellular space] <=> D-Sorbitol [periplasm]
   Genes: phoE or ompF or ompN or ompC
   MetaNetX MNXR104288

226. L-serine transport via diffusion (extracellular to periplasm) (SERtex)
   L-Serine [extracellular space] <=> L-Serine [periplasm]
   Genes: phoE or ompF or ompN or ompC
   Rhea 35033, 35034; MetaNetX MNXR104354

227. Selenate transport via diffusion (extracellular to periplasm) (SELtex)
   Selenate [extracellular space] <=> Selenate [periplasm]
   Genes: ompN or ompF or ompC or phoE
   Rhea 34889, 34887; MetaNetX MNXR104327

228. Phospho-L-threonine transport via diffusion (extracellular to periplasm) (THRPtex)
   L-Threonine O-3-phosphate [extracellular space] <=> L-Threonine O-3-phosphate [periplasm]
   Genes: phoE or ompF or ompN or ompC
   MetaNetX MNXR104845

229. Shikimate transport via diffusion (extracellular to periplasm) (SKMtex)
   Shikimate [extracellular space] <=> Shikimate [periplasm]
   Genes: phoE or ompF or ompN or ompC
   MetaNetX MNXR104394

230. Selenite transport via diffusion (extracellular to periplasm) (SLNTtex)
   Selenite [extracellular space] <=> Selenite [periplasm]
   Genes: ompN or ompF or ompC or phoE
   Rhea 34894, 34891; MetaNetX MNXR104325

231. SO2 transport via diffusion (extracellular to periplasm) (SO2tex)
   Sulfur dioxide [extracellular space] <=> Sulfur dioxide [periplasm]
   Genes: phoE or ompF or ompN or ompC
   MetaNetX MNXR104456

232. Sulfite transport via diffusion (extracellular to periplasm) (SO3tex)
   Sulfite [extracellular space] <=> Sulfite [periplasm]
   Genes: phoE or ompF or ompN or ompC
   MetaNetX MNXR104460

233. Sulfate transport via diffusion (extracellular to periplasm) (SO4tex)
   Sulfate [extracellular space] <=> Sulfate [periplasm]
   Genes: phoE or ompF or ompN or ompC
   Rhea 34983, 34984; MetaNetX MNXR104469

234. L-threonine transport via diffusion (extracellular to periplasm) (THRtex)
   L-Threonine [extracellular space] <=> L-Threonine [periplasm]
   Genes: phoE or ompF or ompN or ompC
   Rhea 35022, 35020; MetaNetX MNXR104852

235. Spermidine transport via diffusion (extracellular to periplasm) (SPMDtex)
   Spermidine [extracellular space] <=> Spermidine [periplasm]
   Genes: phoE or ompF or ompN or ompC
   Rhea 35040, 35039; MetaNetX MNXR104495

236. Thymine transport via diffusion (extracellular to periplasm) (THYMtex)
   Thymine [extracellular space] <=> Thymine [periplasm]
   Genes: ompF or ompN or ompC or phoE
   MetaNetX MNXR104853

237. Sucrose transport transport via diffusion (extracellular to periplasm) (SUCRtex)
   Sucrose [extracellular space] <=> Sucrose [periplasm]
   Genes: phoE or ompF or ompN or ompC
   MetaNetX MNXR104641

238. Trimethylamine N-oxide transport via diffusion (extracellular to periplasm) (TMAOtex)
   Trimethylamine N-oxide [extracellular space] <=> Trimethylamine N-oxide [periplasm]
   Genes: phoE or ompF or ompN or ompC
   MetaNetX MNXR104882

239. Trimethylamine transport via diffusion (extracellular to periplasm) (TMAtex)
   Trimethylamine [extracellular space] <=> Trimethylamine [periplasm]
   Genes: phoE or ompF or ompN or ompC
   MetaNetX MNXR104884

240. Succinate transport via diffusion (extracellular to periplasm) (SUCCtex)
   Succinate [extracellular space] <=> Succinate [periplasm]
   Genes: phoE or ompF or ompN or ompC
   MetaNetX MNXR104619

241. Thiosulfate transport via diffusion (extracellular to periplasm) (TSULtex)
   Thiosulfate [extracellular space] <=> Thiosulfate [periplasm]
   Genes: phoE or ompF or ompN or ompC
   Rhea 32808, 32810; MetaNetX MNXR104966

242. Tetracycline transport via diffusion (extracellular to periplasm) (TTRCYCtex)
   Tetracycline [extracellular space] <=> Tetracycline [periplasm]
   Genes: ompN or ompC or ompF or phoE
   Rhea 35242, 35240; MetaNetX MNXR104976

243. Trehalose transport via diffusion (extracellular to periplasm) (TREtex)
   Trehalose [extracellular space] <=> Trehalose [periplasm]
   Genes: phoE or ompF or ompN or ompC
   Rhea 17631, 17632; MetaNetX MNXR104933

244. Tungstate transport via diffusion (extracellular to periplasm) (TUNGStex)
   Tungstate [extracellular space] <=> Tungstate [periplasm]
   Genes: ompC or ompN or phoE or ompF
   Rhea 32842, 32841; MetaNetX MNXR104979

245. Tyramine transport via diffusion (extracellular to periplasm) (TYMtex)
   Tyramine [extracellular space] <=> Tyramine [periplasm]
   Genes: phoE or ompF or ompN or ompC
   MetaNetX MNXR104985

246. Phopho-L-tyrosine transport via diffusion (extracellular to periplasm) (TYRPtex)
   Phosphotyrosine [extracellular space] <=> Phosphotyrosine [periplasm]
   Genes: ompC or phoE or ompF or ompN
   MetaNetX MNXR104999

247. L-tryptophan transport via diffusion (extracellular to periplasm) (TRPtex)
   L-Tryptophan [extracellular space] <=> L-Tryptophan [periplasm]
   Genes: phoE or ompF or ompN or ompC
   MetaNetX MNXR104949

248. UDPglucose transport via diffusion (extracellular to periplasm) (UDPGtex)
   UDPglucose [extracellular space] <=> UDPglucose [periplasm]
   Genes: phoE or ompF or ompN or ompC
   MetaNetX MNXR143086

249. Sulfoaceate transport via diffusion (extracellular to periplasm) (SULFACtex)
   Sulfoacetate [extracellular space] <=> Sulfoacetate [periplasm]
   Genes: ompN or ompC or phoE or ompF
   MetaNetX MNXR104646

250. L-tyrosine transport via diffusion (extracellular to periplasm) (TYRtex)
   L-Tyrosine [extracellular space] <=> L-Tyrosine [periplasm]
   Genes: phoE or ompF or ompN or ompC
   MetaNetX MNXR105002

251. UDP-N-acetyl-D-glucosamine transport via diffusion (extracellular to periplasm) (UACGAMtex)
   UDP-N-acetyl-D-glucosamine [extracellular space] <=> UDP-N-acetyl-D-glucosamine [periplasm]
   Genes: phoE or ompF or ompN or ompC
   MetaNetX MNXR105021

252. UMP transport via diffusion (extracellular to periplasm) (UMPtex)
   UMP [extracellular space] <=> UMP [periplasm]
   Genes: ompF or ompN or ompC or phoE
   Rhea 27927, 27929; MetaNetX MNXR105127

253. Uracil transport via diffusion (extracellular to periplasm) (URAtex)
   Uracil [extracellular space] <=> Uracil [periplasm]
   Genes: phoE or ompF or ompN or ompC
   Rhea 27320, 28622; MetaNetX MNXR105147

254. UDP-N-acetyl-D-galactosamine transport via diffusion (extracellular to periplasm) (UDPACGALtex)
   UDP-N-acetyl-D-galactosamine [extracellular space] <=> UDP-N-acetyl-D-galactosamine [periplasm]
   Genes: phoE or ompF or ompN or ompC
   MetaNetX MNXR105046

255. UDPgalactose transport via diffusion (extracellular to periplasm) (UDPGALtex)
   UDPgalactose [extracellular space] <=> UDPgalactose [periplasm]
   Genes: phoE or ompF or ompN or ompC
   MetaNetX MNXR105061

256. UDP-D-glucuronate transport via diffusion (extracellular to periplasm) (UDPGLCURtex)
   UDP-D-glucuronate [extracellular space] <=> UDP-D-glucuronate [periplasm]
   Genes: phoE or ompF or ompN or ompC
   MetaNetX MNXR105066

257. Urea transport via diffusion (extracellular to periplasm) (UREAtex)
   Urea [extracellular space] <=> Urea [periplasm]
   Genes: phoE or ompF or ompN or ompC
   Rhea 32802, 32799; MetaNetX MNXR105156

258. Xanthosine transport via diffusion (extracellular to periplasm) (XTSNtex)
   Xanthosine [extracellular space] <=> Xanthosine [periplasm]
   Genes: phoE or ompF or ompN or ompC
   MetaNetX MNXR105247

259. L-valine transport via diffusion (extracellular to periplasm) (VALtex)
   L-Valine [extracellular space] <=> L-Valine [periplasm]
   Genes: phoE or ompF or ompN or ompC
   Rhea 29706, 29703; MetaNetX MNXR105190

260. D-tartrate transport via diffusion (extracellular to periplasm) (TARTRDtex)
   D-tartrate [extracellular space] <=> D-tartrate [periplasm]
   Genes: ompN or ompC or phoE or ompF
   Rhea 35199, 35200; MetaNetX MNXR104722

261. L-xylulose transport via diffusion (extracellular to periplasm) (XYLUtex)
   L-Xylulose [extracellular space] <=> L-Xylulose [periplasm]
   Genes: phoE or ompF or ompN or ompC
   MetaNetX MNXR138931

262. D-xylose transport via diffusion (extracellular to periplasm) (XYLtex)
   D-Xylose [extracellular space] <=> D-Xylose [periplasm]
   Genes: phoE or ompF or ompN or ompC
   MetaNetX MNXR105270

263. Xanthine transport via diffusion (extracellular to periplasm) (XANtex)
   Xanthine [extracellular space] <=> Xanthine [periplasm]
   Genes: phoE or ompF or ompN or ompC
   MetaNetX MNXR105226

264. XMP transport via diffusion (extracellular to periplasm) (XMPtex)
   Xanthosine 5'-phosphate [extracellular space] <=> Xanthosine 5'-phosphate [periplasm]
   Genes: phoE or ompF or ompN or ompC
   MetaNetX MNXR105231

265. Zinc (Zn+2) transport via diffusion (extracellular to periplasm) (Zn2tex)
   Zinc [extracellular space] <=> Zinc [periplasm]
   Genes: phoE or ompF or ompN or ompC
   Rhea 29353, 29351; MetaNetX MNXR105280

266. Tartrate transport via diffusion (extracellular to periplasm) (TARTRtex)
   L-tartrate [extracellular space] <=> L-tartrate [periplasm]
   Genes: phoE or ompF or ompN or ompC
   MetaNetX MNXR104724

267. Deoxyribose transport via diffusion extracellular to periplasm (DRIBtex)
   Deoxyribose [extracellular space] <=> Deoxyribose [periplasm]
   Genes: EcDH1_3366 or EcDH1_2269 or EcDH1_1443
   MetaNetX MNXR97783

268. Taurine transport via diffusion (extracellular to periplasm) (TAURtex)
   Taurine [extracellular space] <=> Taurine [periplasm]
   Genes: phoE or ompF or ompN or ompC
   MetaNetX MNXR104733

269. Citrate transport via diffusion extracellular to periplasm (ICITtex)
   Isocitrate [extracellular space] <=> Isocitrate [periplasm]
   Genes: EcDH1_3366 or EcDH1_2269 or EcDH1_1443
   MetaNetX MNXR100788

270. Thiocyanate transport via diffusion (extracellular to periplasm) (TCYNTtex)
   Thiocyanate [extracellular space] <=> Thiocyanate [periplasm]
   Genes: phoE or ompF or ompN or ompC
   MetaNetX MNXR104749

271. 3 Phospho D glycerate transport via diffusion extracellular to periplasm (3PGtex)
   3-Phospho-D-glycerate [extracellular space] <=> 3-Phospho-D-glycerate [periplasm]
   Genes: EcDH1_3366 or EcDH1_2269 or EcDH1_1443
   MetaNetX MNXR94974

272. L cystine transport via diffusion extracellular to periplasm (CYSItex)
   L Cystine [extracellular space] <=> L Cystine [periplasm]
   Genes: EcDH1_3366 or EcDH1_2269 or EcDH1_1443
   MetaNetX MNXR97004

273. Oxaloacetate transport via diffusion extracellular to periplasm (OAAtex), EC 5.3.2.2
   Oxaloacetate [extracellular space] <=> Oxaloacetate [periplasm]
   Genes: EcDH1_2269 or EcDH1_3366 or EcDH1_1443
   MetaNetX MNXR102100

274. Salmochelin SX via diffusion extracellular to periplasm (SALCHSXtex)
   Salmochelin-SX [extracellular space] <=> Salmochelin-SX [periplasm]
   Genes: EcDH1_3366 or EcDH1_2269 or EcDH1_1443
   MetaNetX MNXR104262

275. Tetrathionate transport via diffusion extracellular to periplasm (TETtex)
   Tetrathionate [extracellular space] <=> Tetrathionate [periplasm]
   Genes: EcDH1_3366 or EcDH1_2269 or EcDH1_1443
   MetaNetX MNXR104796

276. D Tagatose transport via diffusion extracellular to periplasm (TAGtex)
   D-Tagatose [extracellular space] <=> D-Tagatose [periplasm]
   Genes: EcDH1_3366 or EcDH1_2269 or EcDH1_1443
   MetaNetX MNXR104707

277. Cisaconitat transport via diffusion extracellular to periplasm (ACONCtex)
   Cis-Aconitate [extracellular space] <=> Cis-Aconitate [periplasm]
   Genes: EcDH1_3366 or EcDH1_2269 or EcDH1_1443
   MetaNetX MNXR95381

278. Aminoimidazole riboside transport via diffusion extracellular to periplasm (AIRStex)
   Aminoimidazole-riboside [extracellular space] <=> Aminoimidazole-riboside [periplasm]
   Genes: EcDH1_3366 or EcDH1_2269 or EcDH1_1443
   MetaNetX MNXR95648

279. D Glycerate 2 phosphate transport via diffusion extracellular to periplasm (2PGtex)
   D-Glycerate 2-phosphate [extracellular space] <=> D-Glycerate 2-phosphate [periplasm]
   Genes: EcDH1_3366 or EcDH1_2269 or EcDH1_1443
   MetaNetX MNXR94826

280. Formamide transport via diffusion extracellular to periplasm (FOAMtex)
   Formamide [extracellular space] <=> Formamide [periplasm]
   Genes: EcDH1_3366 or EcDH1_2269 or EcDH1_1443
   MetaNetX MNXR99611

281. Thymidine transport via diffusion (extracellular to periplasm) (THMDtex)
   Thymidine [extracellular space] <=> Thymidine [periplasm]
   Genes: phoE or ompF or ompN or ompC
   MetaNetX MNXR104821

282. Thiamine transport via diffusion (extracellular to periplasm) (THMtex)
   Thiamin [extracellular space] <=> Thiamin [periplasm]
   Genes: phoE or ompF or ompN or ompC
   MetaNetX MNXR131128

283. AEP transport via diffusion extracellular to periplasm (AEPtex)
   2-Aminoethylphosphonate [extracellular space] <=> 2-Aminoethylphosphonate [periplasm]
   Genes: EcDH1_3366 or EcDH1_2269 or EcDH1_1443
   MetaNetX MNXR95499

284. Raffinose transport transport via diffusion extracellular to periplasm (RAFFtex)
   Raffinose [extracellular space] <=> Raffinose [periplasm]
   Genes: EcDH1_3366 or EcDH1_2714 or EcDH1_2269 or EcDH1_1443
   MetaNetX MNXR103418

285. Cellobiose transport transport via diffusion extracellular to periplasm (CLBtex)
   Cellobiose [extracellular space] <=> Cellobiose [periplasm]
   Genes: EcDH1_3366 or EcDH1_2714 or EcDH1_2269 or EcDH1_1443
   MetaNetX MNXR96760

286. 3 hydroxyphenylacetic acid transport via diffusion extracellular to periplasm (3hoxpactex)
   3 Hydroxyphenylacetic acid [extracellular space] <=> 3 Hydroxyphenylacetic acid [periplasm]
   Genes: EcDH1_3366 or EcDH1_2714 or EcDH1_2269 or EcDH1_1443
   MetaNetX MNXR94986

287. D Galactosamine transport transport via diffusion extracellular to periplasm (GALAMtex)
   D Galactosamine [extracellular space] <=> D Galactosamine [periplasm]
   Genes: EcDH1_3366 or EcDH1_2714 or EcDH1_2269 or EcDH1_1443
   MetaNetX MNXR99933

288. D-arabinose transport via diffusion (extracellular to periplasm) (DARBtex)
   D Arabinose [extracellular space] <=> D Arabinose [periplasm]
   Genes: EcDH1_3366 or EcDH1_2714 or EcDH1_2269 or EcDH1_1443
   MetaNetX MNXR95912

289. Salicin transport transport via diffusion extracellular to periplasm (SALCNtex)
   Salicin [extracellular space] <=> Salicin [periplasm]
   Genes: EcDH1_3366 or EcDH1_2714 or EcDH1_2269 or EcDH1_1443
   MetaNetX MNXR104264